MNXR120470: reaction in the MetaNetX namespace

Reaction: 7-hydroxy-pre-bikaverin (MNXM164388) + NADP(+) (MNXM5) + H2O (WATER) = pre-bikaverin (MNXM165078) + H(+) (MNXM1) + O2 (MNXM735438) + NADPH (MNXM738702)
Mass and charge balanced.
EC numbers: 1.14.13

The same reaction in each source database:
- MetaCyc RXN-16884: pre-bikaverin + NADPH + H+ + dioxygen => 7-hydroxy-pre-bikaverin + NADP+ + H2O
- ModelSEED rxn46731: NADPH + O2 + H+ + 3,8,10,11-tetrahydroxy-1-methyl-12H-benzo[b]xanthen-12-one = H2O + NADP + 7-hydroxy-pre-bikaverin
